MNXR189977: reaction in the MetaNetX namespace

Reaction: CMP + a ganglioside GM2 (d18:1(4E)) = CMP-N-acetyl-beta-neuraminate + a ganglioside GA2 (d18:1(4E))
Not balanced or not checked.
Compounds:
- CMP (MNXM1103302; chebi:60377), C9H12N3O8P, charge -2, SMILES NC1=NC(=O)N([C@@H]2O[C@H](COP(=O)([O-])[O-])[C@@H](O)[C@H]2O)C=C1
- a ganglioside GM2 (d18:1(4E)) (MNXM1103864; chebi:71502), C50H85N3O26*, charge -1, SMILES [*]C(=O)N[C@@H](CO[C@@H]1O[C@H](CO)[C@@H](O[C@@H]2O[C@H](CO)[C@H](O[C@@H]3O[C@H](CO)[C@H](O)[C@H](O)[C@H]3NC(C)=O)[C@H](O[C@]3(C(=O)[O-])C[C@H](O)[C@@H](NC(C)=O)[C@H]([C@H](O)[C@H](O)CO)O3)[C@H]2O)[C@H](O)[C@H]1O)[C@H](O)/C=C/CCCCCCCCCCCCC
- CMP-N-acetyl-beta-neuraminate (MNXM1103953; chebi:57812), C20H29N4O16P, charge -2, SMILES CC(=O)N[C@H]1[C@H]([C@H](O)[C@H](O)CO)O[C@](OP(=O)([O-])OC[C@H]2O[C@@H](N3C=CC(N)=NC3=O)[C@H](O)[C@@H]2O)(C(=O)[O-])C[C@@H]1O
- a ganglioside GA2 (d18:1(4E)) (MNXM1104129; chebi:27731), C39H69N2O18*, charge 0, SMILES [*]C(=O)N[C@@H](CO[C@@H]1O[C@H](CO)[C@@H](O[C@@H]2O[C@H](CO)[C@H](O[C@@H]3O[C@H](CO)[C@H](O)[C@H](O)[C@H]3NC(C)=O)[C@H](O)[C@H]2O)[C@H](O)[C@H]1O)[C@H](O)/C=C/CCCCCCCCCCCCC

The same reaction in each source database:
- Rhea 48416: a ganglioside GA2 (d18:1(4E)) + CMP-N-acetyl-beta-neuraminate = a ganglioside GM2 (d18:1(4E)) + CMP + H(+)
